Secretion, activation and ligand-receptor binding of PDGF signaling pathway
Complex regulation of cardiac fibrosis: insights from immune cells and signaling pathways. Wutian Rao, et al. J Transl Med. 2025;23(NA). PMC11869728, F2

The secretion, activation and ligand-receptor binding of PDGF signaling pathway. PDGF-A, and PDGF-B are activated intracellularly while PDGF-C and PDGF-D are secreted in a latent state and activated by matrix enzymes extracellularly. Distinct affinity exists in binding between PDGFs and receptors. PDGF: platelet-derived growth factor
